Reaction: Phosphate + Thymidine <-> Thymine + 2-Deoxy-D-ribose 1-phosphate (SABIO-RK)

Homo sapiens: uridine phosphorylase (EC 2.4.2.3), UPP2 (O95045). Source: Differences in activities and substrate specificity of human and murine pyrimidine nucleoside phosphorylases: implications for chemotherapy with 5-fluoropyrimidines (PMID 8339277).
  Phosphate + Thymidine => Thymine + 2-Deoxy-D-ribose 1-phosphate; tissue liver; rate law Michaelis-Menten; pH 8, 37 °C; concentration(Thymidine) 3e-05 to 0.0005 M, Vmax/Km(Thymidine) 4e-07 l g^-1 s^-1, Vmax 2.167e-11 ± 1.333e-12 mol s^-1 g^-1, Km(Thymidine) 5.7e-05 ± 1.4e-05 M
Homo sapiens: uridine phosphorylase (EC 2.4.2.3), UPP1 (Q16831). Source: Differences in activities and substrate specificity of human and murine pyrimidine nucleoside phosphorylases: implications for chemotherapy with 5-fluoropyrimidines (PMID 8339277).
  Phosphate + Thymidine => 2-Deoxy-D-ribose 1-phosphate + Thymine; tissue placenta; rate law Michaelis-Menten; pH 8, 37 °C; concentration(Thymidine) 3e-05 to 0.0014 M, Vmax 2.233e-11 ± 1.667e-12 mol s^-1 g^-1, Km(Thymidine) 9.4e-05 ± 2.6e-05 M, Vmax/Km(Thymidine) 3.167e-07 l g^-1 s^-1
Homo sapiens: thymidine phosphorylase (EC 2.4.2.4), TYMP (P19971). Source: Differences in activities and substrate specificity of human and murine pyrimidine nucleoside phosphorylases: implications for chemotherapy with 5-fluoropyrimidines (PMID 8339277).
  Thymidine + Phosphate => Thymine + 2-Deoxy-D-ribose 1-phosphate; tissue liver; rate law Michaelis-Menten; pH 8, 37 °C; Km(Thymidine) 0.000152 ± 1.3e-05 M, Vmax 2.447e-08 ± 7.667e-10 mol s^-1 g^-1, Vmax/Km(Thymidine) 0.0001624 l g^-1 s^-1, concentration(Thymidine) 3e-05 to 0.0015 M
  Thymidine + Phosphate => 2-Deoxy-D-ribose 1-phosphate + Thymine; tissue placenta; rate law Michaelis-Menten; pH 8, 37 °C; Km(Thymidine) 9.6e-05 ± 1.8e-05 M, Vmax 1.428e-09 ± 6.317e-11 mol s^-1 g^-1, concentration(Thymidine) 3e-05 to 0.0014 M, Vmax/Km(Thymidine) 1.667e-05 l g^-1 s^-1
Mus musculus: uridine phosphorylase (EC 2.4.2.3), Upp2 (Q8CGR7). Source: Differences in activities and substrate specificity of human and murine pyrimidine nucleoside phosphorylases: implications for chemotherapy with 5-fluoropyrimidines (PMID 8339277).
  Thymidine + Phosphate => 2-Deoxy-D-ribose 1-phosphate + Thymine; tissue liver; rate law Michaelis-Menten; pH 8, 37 °C; Vmax/Km(Thymidine) 6.5e-07 l g^-1 s^-1, Vmax 7.483e-11 ± 3.5e-12 mol s^-1 g^-1, concentration(Thymidine) 1e-05 to 0.001 M, Km(Thymidine) 0.000105 ± 1.1e-05 M
Mus musculus: thymidine phosphorylase (EC 2.4.2.4), Tymp (Q99N42). Source: Differences in activities and substrate specificity of human and murine pyrimidine nucleoside phosphorylases: implications for chemotherapy with 5-fluoropyrimidines (PMID 8339277).
  Thymidine + Phosphate => Thymine + 2-Deoxy-D-ribose 1-phosphate; tissue liver; rate law Michaelis-Menten; pH 8, 37 °C; Km(Thymidine) 0.000195 ± 2.4e-05 M, Vmax 4.017e-09 ± 3e-10 mol s^-1 g^-1, Vmax/Km(Thymidine) 2.113e-05 l g^-1 s^-1, concentration(Thymidine) 0.0001 to 0.0005 M